iS_1188: Methionine Metabolism
Organism: Shigella flexneri 2a str. 2457T
14 reactions and 14 genes.

- S-Adenosyl-L-homocysteine + H2O => Adenine + S-Ribosyl-L-homocysteine in the cytosol. S-adenosylhomocysteine nucleosidase (EC 3.2.2.9), encoded by pfs.
- S-Ribosyl-L-homocysteine => 4,5-dihydroxy-2,3-pentanedione + L-Homocysteine in the cytosol. S-ribosylhomocysteine cleavage enzyme (EC 4.4.1.21), encoded by ygaG.
- 4,5-dihydroxy-2,3-pentanedione => (2R,4S)-2-methyl-2,4-dihydroxydihydrofuran-3-one in the cytosol. 4,5-dihydroxy-2,3-pentanedione cyclization (spontaneous), encoded by thrL.
- H2O + (2R,4S)-2-methyl-2,4-dihydroxydihydrofuran-3-one => (2R,4S)-2-methyl-2,3,3,4-tetrahydroxytetrahydrofuran in the cytosol. (2R,4S)-2-methyl-2,3,3,4-tetrahydroxytetrahydrofuran synthesis (spontaneous), encoded by thrL.
- 4,5-dihydroxy-2,3-pentanedione => H2O + 4-hydroxy-5-methyl-3(2H)-furanone in the cytosol. 4,5-dihydroxy-2,3-pentanedione cyclization (spontaneous), encoded by thrL.
- 5-Methyltetrahydrofolate + L-Homocysteine => H+ + L-Methionine + 5,6,7,8-Tetrahydrofolate in the cytosol. Methionine synthase (EC 2.1.1.13), encoded by metH or metE.
- ATP + H2O + L-Methionine => S-Adenosyl-L-methionine + Phosphate + Diphosphate in the cytosol. Methionine adenosyltransferase (EC 2.5.1.6), encoded by metK.
- Hydrogen peroxide + L-Methionine => H2O + L-Methionine Sulfoxide in the cytosol. Methionine oxidation (spontaneous), encoded by thrL.
- L-Methionine Sulfoxide + Reduced thioredoxin => H2O + L-Methionine + Oxidized thioredoxin in the cytosol. L-methionine-S-oxide reductase (EC 1.8.4.14, 1.8.4.13), encoded by (msrA and trxC) or (msrA and trxA).
- Hydrogen peroxide + L-Methionine => H2O + L-methionine-R-sulfoxide in the cytosol. Methionine oxidation 2 (spontaneous), encoded by thrL.
- L-methionine-R-sulfoxide + Reduced thioredoxin => H2O + L-Methionine + Oxidized thioredoxin in the cytosol. L-methionine-R-sulfoxide reductase (EC 1.8.4.14), encoded by (yeaA and trxC) or (yeaA and trxA).
- L-Homoserine + Succinyl-CoA => CoA + O-Succinyl-L-homoserine in the cytosol. Homoserine O-succinyltransferase (EC 2.3.1.46), encoded by metA.
- L-Cysteine + O-Succinyl-L-homoserine => L-Cystathionine + H+ + Succinate in the cytosol. O-succinylhomoserine lyase (L-cysteine) (EC 2.5.1.48), encoded by metB.
- L-Cystathionine + H2O => L-Homocysteine + Ammonium + Pyruvate in the cytosol. Cystathionine b-lyase (EC 4.4.1.8), encoded by malY or metC.